MAP9: innate immunity interactions
Curated in InnateDB. Organism: Homo sapiens.

- APP interacts with MAP9 (physical association). protein array, PMID 21832049